Pathway: Antifungal biosynthesis
Organism: Aspergillus pachycristata (strain ATCC 58397 / KCTC 6058 / NRRL 11440 / A42355) (Aspergillus nidulans var. roseus)

Class: Antifungal biosynthesis

Member: Nonribosomal peptide synthetase ecdA, gene ecdA, UniProt K0E4D7, EC 6.3.2.-
  Function: Nonribosomal peptide synthetase; part of the gene cluster that mediates the biosynthesis of echinocandin B, a fungal lipidated cyclic hexapeptide that acts as an antifungal agent (PubMed:22998630, PubMed:39847892). Echinocandin B biosynthesis begins with linoleoyl-AMP, produced by the fatty-acyl-AMP ligase ecdI, that is transferred to the initiation carrier domain (T0) of the nonribosomal peptide synthetase ecdA. The linoleoyl-S-phosphopantetheinyl-T0 is sequentially extended with L-ornithine, L-threonine, L-proline, L-homotyrosine, L-threonine, and 4R-methyl-L-proline to form the linear hexapeptide. Thereafter, the terminal condensation (C7) performs macrocyclization of the NRPS product and the cyclic scaffold is released from ecdA (PubMed:22998630). All six of the amino acid residues are hydroxylated, including 4R,5R-dihydroxy-L-ornithine, 4R-hydroxyl-L-proline, 3S,4S-dihydroxy-L-homotyrosine, and 3S-hydroxyl-4S-methyl-L-proline. In the pathway, all the hydroxylation reactions are proposed to occur following completion of the cyclic peptide, so the unhydroxylated precursor produced by ecdA will undergo six rounds of hydroxylation. HtyE hydroxylates the L-proline and 4R-methyl-L-proline residues whereas htyF catalyzes the C-4 hydroxylation of 3S-hydroxyl-L-homotyrosine and converts echinocandin C into echinocandin B. Three additional hydroxylase genes (ecdG, ecdH and ecdK) are embedded within the echinocandin B (ecd) cluster (Probable).
  Evidence for the pathway: experimental (PMID:22998630)
Member: 2-oxoglutarate-dependent dioxygenase ecdG, gene ecdG, UniProt K0E678, EC 1.14.-.-
  Cofactors: Fe(2+)
  Function: 2-oxoglutarate-dependent dioxygenase; part of the gene cluster that mediates the biosynthesis of echinocandin B, a fungal lipidated cyclic hexapeptide that acts as an antifungal agent (PubMed:22998630, PubMed:39847892). EcdG is probably involved in one of the hydroxylation steps of the unhydroxylated precursor produced by the nonribosomal peptide synthetase ecdA (Probable). Echinocandin B biosynthesis begins with linoleoyl-AMP, produced by the fatty-acyl-AMP ligase ecdI, that is transferred to the initiation carrier domain (T0) of the nonribosomal peptide synthetase ecdA. The linoleoyl-S-phosphopantetheinyl-T0 is sequentially extended with L-ornithine, L-threonine, L-proline, L-homotyrosine, L-threonine, and 4R-methyl-L-proline to form the linear hexapeptide. Thereafter, the terminal condensation (C7) performs macrocyclization of the NRPS product and the cyclic scaffold is released from ecdA. All six of the amino acid residues are hydroxylated, including 4R,5R-dihydroxy-L-ornithine, 4R-hydroxyl-L-proline, 3S,4S-dihydroxy-L-homotyrosine, and 3S-hydroxyl-4S-methyl-L-proline. In the pathway, all the hydroxylation reactions are proposed to occur following completion of the cyclic peptide, so the unhydroxylated precursor produced by ecdA will undergo six rounds of hydroxylation. HtyE hydroxylates the L-proline and 4R-methyl-L-proline residues whereas htyF catalyzes the C-4 hydroxylation of 3S-hydroxyl-L-homotyrosine and converts echinocandin C into echinocandin B. Three additional hydroxylase genes (ecdG, ecdH and ecdK) are embedded within the echinocandin B (ecd) cluster (Probable).
  Evidence for the pathway: curator inference (PMID:22998630)
Member: Cytochrome P450 monooxygenase ecdH, gene ecdH, UniProt K0E684, EC 1.-.-.-
  Cofactors: heme
  Location: Membrane; Single-pass membrane protein
  Function: Cytochrome P450 monooxygenase; part of the gene cluster that mediates the biosynthesis of echinocandin B, a fungal lipidated cyclic hexapeptide that acts as an antifungal agent (PubMed:22998630, PubMed:39847892). EcdH is probably involved in one of the hydroxylation steps of the unhydroxylated precursor produced by the nonribosomal peptide synthetase ecdA (Probable). Echinocandin B biosynthesis begins with linoleoyl-AMP, produced by the fatty-acyl-AMP ligase ecdI, that is transferred to the initiation carrier domain (T0) of the nonribosomal peptide synthetase ecdA. The linoleoyl-S-phosphopantetheinyl-T0 is sequentially extended with L-ornithine, L-threonine, L-proline, L-homotyrosine, L-threonine, and 4R-methyl-L-proline to form the linear hexapeptide. Thereafter, the terminal condensation (C7) performs macrocyclization of the NRPS product and the cyclic scaffold is released from ecdA. All six of the amino acid residues are hydroxylated, including 4R,5R-dihydroxy-L-ornithine, 4R-hydroxyl-L-proline, 3S,4S-dihydroxy-L-homotyrosine, and 3S-hydroxyl-4S-methyl-L-proline. In the pathway, all the hydroxylation reactions are proposed to occur following completion of the cyclic peptide, so the unhydroxylated precursor produced by ecdA will undergo six rounds of hydroxylation. HtyE hydroxylates the L-proline and 4R-methyl-L-proline residues whereas htyF catalyzes the C-4 hydroxylation of 3S-hydroxyl-L-homotyrosine and converts echinocandin C into echinocandin B. Three additional hydroxylase genes (ecdG, ecdH and ecdK) are embedded within the echinocandin B (ecd) cluster (Probable).
  Evidence for the pathway: curator inference (PMID:22998630)
Member: Fatty-acyl-AMP ligase ecdI, gene ecdI, UniProt K0E2F3, EC 6.2.1.-
  Function: Fatty-acyl-AMP ligase; part of the gene cluster that mediates the biosynthesis of echinocandin B, a fungal lipidated cyclic hexapeptide that acts as an antifungal agent (PubMed:22998630, PubMed:39847892). Echinocandin B biosynthesis begins with linoleoyl-AMP, produced by the fatty-acyl-AMP ligase ecdI, that is transferred to the initiation carrier domain (T0) of the nonribosomal peptide synthetase ecdA. The linoleoyl-S-phosphopantetheinyl-T0 is sequentially extended with L-ornithine, L-threonine, L-proline, L-homotyrosine, L-threonine, and 4R-methyl-L-proline to form the linear hexapeptide. Thereafter, the terminal condensation (C7) performs macrocyclization of the NRPS product and the cyclic scaffold is released from ecdA. All six of the amino acid residues are hydroxylated, including 4R,5R-dihydroxy-L-ornithine, 4R-hydroxyl-L-proline, 3S,4S-dihydroxy-L-homotyrosine, and 3S-hydroxyl-4S-methyl-L-proline. In the pathway, all the hydroxylation reactions are proposed to occur following completion of the cyclic peptide, so the unhydroxylated precursor produced by ecdA will undergo six rounds of hydroxylation. HtyE hydroxylates the L-proline and 4R-methyl-L-proline residues whereas htyF catalyzes the C-4 hydroxylation of 3S-hydroxyl-L-homotyrosine and converts echinocandin C into echinocandin B. Three additional hydroxylase genes (ecdG, ecdH and ecdK) are embedded within the echinocandin B (ecd) cluster (Probable).
  Evidence for the pathway: experimental (PMID:22998630)
Member: 2-oxoglutarate-dependent dioxygenase ecdK, gene ecdK, UniProt K0E3U5, EC 1.14.-.-
  Cofactors: Fe(2+)
  Function: 2-oxoglutarate-dependent dioxygenase; part of the gene cluster that mediates the biosynthesis of echinocandin B, a fungal lipidated cyclic hexapeptide that acts as an antifungal agent (PubMed:22998630, PubMed:39847892). EcdK is probably involved in one of the hydroxylation steps of the unhydroxylated precursor produced by the nonribosomal peptide synthetase ecdA (Probable). Echinocandin B biosynthesis begins with linoleoyl-AMP, produced by the fatty-acyl-AMP ligase ecdI, that is transferred to the initiation carrier domain (T0) of the nonribosomal peptide synthetase ecdA. The linoleoyl-S-phosphopantetheinyl-T0 is sequentially extended with L-ornithine, L-threonine, L-proline, L-homotyrosine, L-threonine, and 4R-methyl-L-proline to form the linear hexapeptide. Thereafter, the terminal condensation (C7) performs macrocyclization of the NRPS product and the cyclic scaffold is released from ecdA. All six of the amino acid residues are hydroxylated, including 4R,5R-dihydroxy-L-ornithine, 4R-hydroxyl-L-proline, 3S,4S-dihydroxy-L-homotyrosine, and 3S-hydroxyl-4S-methyl-L-proline. In the pathway, all the hydroxylation reactions are proposed to occur following completion of the cyclic peptide, so the unhydroxylated precursor produced by ecdA will undergo six rounds of hydroxylation. HtyE hydroxylates the L-proline and 4R-methyl-L-proline residues whereas htyF catalyzes the C-4 hydroxylation of 3S-hydroxyl-L-homotyrosine and converts echinocandin C into echinocandin B. Three additional hydroxylase genes (ecdG, ecdH and ecdK) are embedded within the echinocandin B (ecd) cluster (Probable).
  Evidence for the pathway: curator inference (PMID:22998630)
Member: Isopropyl malate synthase htyA, gene htyA, UniProt K0E4E5, EC 2.3.3.13
  3-methyl-2-oxobutanoate + acetyl-CoA + H2O = (2S)-2-isopropylmalate + CoA + H(+) [RHEA:21524] PMID:22998630
  Evidence for the pathway: experimental (PMID:22998630)
Member: Transaminase htyB, gene htyB, UniProt K0E3V3, EC 2.6.1.-
  Cofactors: pyridoxal 5'-phosphate
  Function: Transaminase; part of the gene cluster that mediates the de novo generation of L-homotyrosine from acetyl-CoA and 4-hydroxyphenyl-pyruvate. L-homotyrosine is a building block of echinocandin B, a fungal lipidated cyclic hexapeptide that acts as an antifungal agent (PubMed:22998630, PubMed:39847892). L-homotyrosine 4-hydroxyphenyl-pyruvate first undergoes an aldol-type condensation by htyA with the C-2 of acetyl-CoA followed by the release of CoA to form 2-(4-hydroxybenzyl)-malate. This is followed by isomerization of 2-(4-hydroxy-benzyl)-malate to 3-(4-hydroxybenzyl)-malate by htyD. Thereafter, 3-(4-hydroxybenzyl)-malate undergoes decarboxylation and oxidation to form 2-oxo-4-(4-hydroxybenzyl)butanoic acid, coupled to reduction of NAD(+) to NADH by htyC. The product then undergoes transamination catalyzed by htyB to form L-homotyrosine (Probable).
  Evidence for the pathway: experimental (PMID:39847892)
Member: Isopropyl malate dehydrogenase htyC, gene htyC, UniProt K0E689, EC 1.1.1.85
  (2R,3S)-3-isopropylmalate + NAD(+) = 4-methyl-2-oxopentanoate + CO2 + NADH [RHEA:32271]
  Cofactors: Mg(2+), Mn(2+)
  Evidence for the pathway: experimental (PMID:39847892)
Member: Aconitase htyD, gene htyD, UniProt K0E2G4, EC 4.2.1.-
  Function: Aconitase; part of the gene cluster that mediates the de novo generation of L-homotyrosine from acetyl-CoA and 4-hydroxyphenyl-pyruvate. L-homotyrosine is a building block of echinocandin B, a fungal lipidated cyclic hexapeptide that acts as an antifungal agent (PubMed:22998630, PubMed:39847892). L-homotyrosine 4-hydroxyphenyl-pyruvate first undergoes an aldol-type condensation by htyA with the C-2 of acetyl-CoA followed by the release of CoA to form 2-(4-hydroxybenzyl)-malate. This is followed by isomerization of 2-(4-hydroxy-benzyl)-malate to 3-(4-hydroxybenzyl)-malate by htyD. Thereafter, 3-(4-hydroxybenzyl)-malate undergoes decarboxylation and oxidation to form 2-oxo-4-(4-hydroxybenzyl)butanoic acid, coupled to reduction of NAD(+) to NADH by htyC. The product then undergoes transamination catalyzed by htyB to form L-homotyrosine (Probable).
  Evidence for the pathway: experimental (PMID:39847892)
Member: 2-oxoglutarate-dependent dioxygenase htyE, gene htyE, UniProt K0DZA0, EC 1.14.-.-
  Cofactors: Fe(2+)
  Function: 2-oxoglutarate-dependent dioxygenase; part of the gene cluster that mediates the de novo generation of L-homotyrosine from acetyl-CoA and 4-hydroxyphenyl-pyruvate. L-homotyrosine is a building block of echinocandin B, a fungal lipidated cyclic hexapeptide that acts as an antifungal agent (PubMed:22998630, PubMed:39847892). HtyE is not involved in the bioynthesis of L-homotyrosine, but in several of the last steps of echinocandin B biosynthesis via hydroxylation of the L-proline and 4R-methyl-L-proline residues within the echinocandin B heptapeptide cycle (PubMed:29352089). Echinocandin B biosynthesis begins with linoleoyl-AMP, produced by the fatty-acyl-AMP ligase ecdI, that is transferred to the initiation carrier domain (T0) of the nonribosomal peptide synthetase ecdA. The linoleoyl-S-phosphopantetheinyl-T0 is sequentially extended with L-ornithine, L-threonine, L-proline, L-homotyrosine, L-threonine, and 4R-methyl-L-proline to form the linear hexapeptide. Thereafter, the terminal condensation (C7) performs macrocyclization of the NRPS product and the cyclic scaffold is released from ecdA. All six of the amino acid residues are hydroxylated, including 4R,5R-dihydroxy-L-ornithine, 4R-hydroxyl-L-proline, 3S,4S-dihydroxy-L-homotyrosine, and 3S-hydroxyl-4S-methyl-L-proline. In the pathway, all the hydroxylation reactions are proposed to occur following completion of the cyclic peptide, so the unhydroxylated precursor produced by ecdA will undergo six rounds of hydroxylation. HtyE hydroxylates the L-proline and 4R-methyl-L-proline residues whereas htyF catalyzes the C-4 hydroxylation of 3S-hydroxyl-L-homotyrosine and converts echinocandin C into echinocandin B. Three additional hydroxylase genes (ecdG, ecdH and ecdK) are embedded within the echinocandin B (ecd) cluster (Probable).
  Evidence for the pathway: experimental (PMID:29352089)
Member: Cytochrome P450 monooxygenase htyF, gene htyF, UniProt K0E690, EC 1.-.-.-
  Cofactors: heme
  Location: Membrane; Multi-pass membrane protein
  Function: Cytochrome P450 monooxygenase; part of the gene cluster that mediates the de novo generation of L-homotyrosine from acetyl-CoA and 4-hydroxyphenyl-pyruvate. L-homotyrosine is a building block of echinocandin B, a fungal lipidated cyclic hexapeptide that acts as an antifungal agent (PubMed:22998630, PubMed:39847892). HtyF is not involved in the bioynthesis of L-homotyrosine, but in the last step of echinocandin B biosynthesis via C-4 hydroxylation of 3S-hydroxyl-L-homotyrosine, converting the monodeoxy form echinocandin C into echinocandin B (PubMed:39847892). Echinocandin B biosynthesis begins with linoleoyl-AMP, produced by the fatty-acyl-AMP ligase ecdI, that is transferred to the initiation carrier domain (T0) of the nonribosomal peptide synthetase ecdA. The linoleoyl-S-phosphopantetheinyl-T0 is sequentially extended with L-ornithine, L-threonine, L-proline, L-homotyrosine, L-threonine, and 4R-methyl-L-proline to form the linear hexapeptide. Thereafter, the terminal condensation (C7) performs macrocyclization of the NRPS product and the cyclic scaffold is released from ecdA. All six of the amino acid residues are hydroxylated, including 4R,5R-dihydroxy-L-ornithine, 4R-hydroxyl-L-proline, 3S,4S-dihydroxy-L-homotyrosine, and 3S-hydroxyl-4S-methyl-L-proline. In the pathway, all the hydroxylation reactions are proposed to occur following completion of the cyclic peptide, so the unhydroxylated precursor produced by ecdA will undergo six rounds of hydroxylation. HtyE hydroxylates the L-proline and 4R-methyl-L-proline residues whereas htyF catalyzes the C-4 hydroxylation of 3S-hydroxyl-L-homotyrosine and converts echinocandin C into echinocandin B. Three additional hydroxylase genes (ecdG, ecdH and ecdK) are embedded within the echinocandin B (ecd) cluster (Probable).
  Evidence for the pathway: experimental (PMID:39847892)
